Candidate Homo sapiens genes, from OCR of the figure and alias matching: MAPK3, MAP3K8, MAPK1, MAPK14, MAP3K12, EGF, MAP2K3, TGFA, MAP3K9, MAP3K10, MAPK8, MAP2K4, MAP3K6, MAPK11, MAP3K5, MAPK10, RAF1, MAPK12, TAOK2, MAP2K1, MAP2K2, MAP3K2, MAPK9, BRAF, MAPK13, ARAF, HRAS, MAP2K5, NRAS, NR2C2, MAP3K1, MAP3K11, MAP3K3, MAP2K7, MAP2K6, KRAS, MAP3K13, MAP3K4

Caption: The integral extracellular signal-regulated kinase/mitogen-activated protein kinase pathway. ERK: Extracellular signal-regulated kinase; MAPK: Mitogen-activated protein kinase.
Paper: Mitogen-activated protein kinase signaling pathway and invasion and metastasis of gastric cancer. Mei Yang, et al. World J Gastroenterol. 2015 Nov 7;21(41):11673-11679. PMC4631968, Figure 1
Pathway figure: Integral extracellular signal-regulated kinase/mitogen-activated protein kinase pathway
